PAS (PIKfyve-ArPIKfyve-Sac3) complex
Organism: Mammalia
Source: CORUM 5.0

Subunits:
- FIG4
- Pikfyve
- VAC14